Left side:
- a plastoquinone: POLYMER:9562; formula C8H8O2(C5H8)n, charge (0)(0)n; polymer of CHEBI:17757
- NADH [NADH(2−)]: CHEBI:57945; formula C21H27N7O14P2, charge -2; SMILES NC(=O)C1=CN([C@@H]2O[C@H](COP(=O)([O-])OP(=O)([O-])OC[C@H]3O[C@@H](n4cnc5c(N)ncnc54)[C@H](O)[C@@H]3O)[C@@H](O)[C@H]2O)C=CC1
- n+1 x H(+) [hydron] (inside): CHEBI:15378; formula H, charge 1; SMILES [H+]
Right side:
- a plastoquinol: POLYMER:9561; formula C8H10O2(C5H8)n, charge (0)(0)n; polymer of CHEBI:62192
- NAD(+) [NAD(1−)]: CHEBI:57540; formula C21H26N7O14P2, charge -1; SMILES NC(=O)c1ccc[n+]([C@@H]2O[C@H](COP(=O)([O-])OP(=O)([O-])OC[C@H]3O[C@@H](n4cnc5c(N)ncnc54)[C@H](O)[C@@H]3O)[C@@H](O)[C@H]2O)c1
- n x H(+) [hydron] (outside): CHEBI:15378; formula H, charge 1; SMILES [H+]
Status: approved, transport across a membrane, chemically balanced.

- Oryza sativa subsp. japonica (Rice): ndhC, NAD(P)H-quinone oxidoreductase subunit 3, chloroplastic (P0C322; by sequence model); ndhD, NAD(P)H-quinone oxidoreductase chain 4, chloroplastic (P0C325); ndhF, NAD(P)H-quinone oxidoreductase subunit 5, chloroplastic (P0C328); ndhG, NAD(P)H-quinone oxidoreductase subunit 6, chloroplastic (P0C331); ndhE, NAD(P)H-quinone oxidoreductase subunit 4L, chloroplastic (P0C334; by sequence model); ndhH, NAD(P)H-quinone oxidoreductase subunit H, chloroplastic (P0C337; by sequence model); ndhJ, NAD(P)H-quinone oxidoreductase subunit J, chloroplastic (P0C340; by sequence model); ndhK, NAD(P)H-quinone oxidoreductase subunit K, chloroplastic (P0C343; by sequence model); ndhI, NAD(P)H-quinone oxidoreductase subunit I, chloroplastic (P0C386; by sequence model); ndhB1, NAD(P)H-quinone oxidoreductase subunit 2 A, chloroplastic (P0CD22; by sequence model); ndhB2, NAD(P)H-quinone oxidoreductase subunit 2 B, chloroplastic (P0CD23; by sequence model); ndhA, NAD(P)H-quinone oxidoreductase subunit 1, chloroplastic (P12124; by sequence model); ndhM, NAD(P)H-quinone oxidoreductase subunit M, chloroplastic (Q7FB12; curator inference)
- Oteiza scandens (Climbing oteiza): ndhI, NAD(P)H-quinone oxidoreductase subunit I, chloroplastic (Q8HVN8; by sequence model)
- Oxypappus scaber: ndhI, NAD(P)H-quinone oxidoreductase subunit I, chloroplastic (Q8HVN7; by sequence model)
- Pachira aquatica (Guiana chestnut): ndhF, NAD(P)H-quinone oxidoreductase subunit 5, chloroplastic (Q9MVK2)
- Palafoxia arida (Spanish needles): ndhI, NAD(P)H-quinone oxidoreductase subunit I, chloroplastic (Q8HVN5; by sequence model)
- Panax ginseng (Korean ginseng): ndhB-A, NAD(P)H-quinone oxidoreductase subunit 2 A, chloroplastic (P0CD24; by sequence model); ndhB2, NAD(P)H-quinone oxidoreductase subunit 2 B, chloroplastic (P0CD25; by sequence model); ndhH, NAD(P)H-quinone oxidoreductase subunit H, chloroplastic (Q68RV0; by sequence model); ndhA, NAD(P)H-quinone oxidoreductase subunit 1, chloroplastic (Q68RV1; by sequence model); ndhI, NAD(P)H-quinone oxidoreductase subunit I, chloroplastic (Q68RV2; by sequence model); ndhG, NAD(P)H-quinone oxidoreductase subunit 6, chloroplastic (Q68RV3); ndhE, NAD(P)H-quinone oxidoreductase subunit 4L, chloroplastic (Q68RV4; by sequence model); ndhD, NAD(P)H-quinone oxidoreductase chain 4, chloroplastic (Q68RV6; by sequence model); ndhF, NAD(P)H-quinone oxidoreductase subunit 5, chloroplastic (Q68RV9); ndhC, NAD(P)H-quinone oxidoreductase subunit 3, chloroplastic (Q68S01; by sequence model); ndhK, NAD(P)H-quinone oxidoreductase subunit K, chloroplastic (Q68S02; by sequence model); ndhJ, NAD(P)H-quinone oxidoreductase subunit J, chloroplastic (Q68S03; by sequence model)
- Parasynechococcus marenigrum (strain WH8102): ndhH, NAD(P)H-quinone oxidoreductase subunit H (Q7U3X8; by sequence model); ndhA, NAD(P)H-quinone oxidoreductase subunit 1 (Q7U402; by sequence model); ndhI, NAD(P)H-quinone oxidoreductase subunit I (Q7U403; by sequence model); ndhD, NAD(P)H-quinone oxidoreductase chain 4 (Q7U413; by sequence model); ndhM, NAD(P)H-quinone oxidoreductase subunit M (Q7U417; by sequence model); ndhO, NAD(P)H-quinone oxidoreductase subunit O (Q7U453; by sequence model); ndhN, NAD(P)H-quinone oxidoreductase subunit N (Q7U4K1; by sequence model); ndhB, NAD(P)H-quinone oxidoreductase subunit 2 (Q7U538; by sequence model); ndhL, NAD(P)H-quinone oxidoreductase subunit L (Q7U620; by sequence model); ndhJ, NAD(P)H-quinone oxidoreductase subunit J (Q7U9P4; by sequence model); ndhK, NAD(P)H-quinone oxidoreductase subunit K (Q7U9P5; by sequence model); ndhC, NAD(P)H-quinone oxidoreductase subunit 3 (Q7U9P6; by sequence model)
- Parthenium hysterophorus (Santa Maria feverfew): ndhI, NAD(P)H-quinone oxidoreductase subunit I, chloroplastic (Q8HVN4; by sequence model)
- Paulinella chromatophora (Freshwater filose amoeba): ndhL, NAD(P)H-quinone oxidoreductase subunit L, organellar chromatophore (B1X3F0; by sequence model); ndhO, NAD(P)H-quinone oxidoreductase subunit O, organellar chromatophore (B1X470; by sequence model); ndhM, NAD(P)H-quinone oxidoreductase subunit M, organellar chromatophore (B1X487; by sequence model); ndhF1, NAD(P)H-quinone oxidoreductase subunit 5, organellar chromatophore 1 (B1X491); ndhE, NAD(P)H-quinone oxidoreductase subunit 4L, organellar chromatophore (B1X495; by sequence model); ndhG, NAD(P)H-quinone oxidoreductase subunit 6, organellar chromatophore (B1X496); ndhC, NAD(P)H-quinone oxidoreductase subunit 3, organellar chromatophore (B1X4R1; by sequence model); ndhN, NAD(P)H-quinone oxidoreductase subunit N, organellar chromatophore (B1X509; by sequence model); ndhB, NAD(P)H-quinone oxidoreductase subunit 2, organellar chromatophore (B1X5D6; by sequence model); ndhF2, NAD(P)H-quinone oxidoreductase subunit 5, organellar chromatophore 2 (B1X5V5)
- Pelargonium hortorum (Common geranium) (Pelargonium inquinans x Pelargonium zonale): ndhB1, NAD(P)H-quinone oxidoreductase subunit 2 A, chloroplastic (P0CD26; by sequence model); ndhB2, NAD(P)H-quinone oxidoreductase subunit 2 B, chloroplastic (P0CD27; by sequence model); ndhF, NAD(P)H-quinone oxidoreductase subunit 5, chloroplastic (Q06FL7); ndhH, NAD(P)H-quinone oxidoreductase subunit H, chloroplastic (Q06FP8; by sequence model); ndhA, NAD(P)H-quinone oxidoreductase subunit 1, chloroplastic (Q06FP9; by sequence model); ndhI, NAD(P)H-quinone oxidoreductase subunit I, chloroplastic (Q06FQ0; by sequence model); ndhG, NAD(P)H-quinone oxidoreductase subunit 6, chloroplastic (Q06FQ1); ndhE, NAD(P)H-quinone oxidoreductase subunit 4L, chloroplastic (Q06FQ2; by sequence model); ndhD, NAD(P)H-quinone oxidoreductase chain 4, chloroplastic (Q06FQ4; by sequence model); ndhC, NAD(P)H-quinone oxidoreductase subunit 3, chloroplastic (Q06FV5; by sequence model); ndhK, NAD(P)H-quinone oxidoreductase subunit K, chloroplastic (Q06FV6; by sequence model); ndhJ, NAD(P)H-quinone oxidoreductase subunit J, chloroplastic (Q06FV7; by sequence model)
- Pentanema britannica (British yellowhead) (Inula britannica): ndhI, NAD(P)H-quinone oxidoreductase subunit I, chloroplastic (Q8HVR0; by sequence model)
- Pentatrichia integra (Rock-climbing daisy) (Anisothrix integra): ndhF, NAD(P)H-quinone oxidoreductase subunit 5, chloroplastic (P51096)
- Pericome caudata (Mountain tail-leaf) (Taper leaf): ndhI, NAD(P)H-quinone oxidoreductase subunit I, chloroplastic (Q8HVN3; by sequence model)
- Perymeniopsis ovalifolia (Oval-leaved perymeniopsis) (Oyedaea ovalifolia): ndhI, NAD(P)H-quinone oxidoreductase subunit I, chloroplastic (Q8HVN1; by sequence model)
- Perymenium macrocephalum: ndhI, NAD(P)H-quinone oxidoreductase subunit I, chloroplastic (Q8HVL1; by sequence model)
- Peucephyllum schottii (Schott's pygmycedar): ndhI, NAD(P)H-quinone oxidoreductase subunit I, chloroplastic (Q8HVM9; by sequence model)
- Phaneroglossa bolusii (Senecio bolusii): ndhI, NAD(P)H-quinone oxidoreductase subunit I, chloroplastic (Q8HVM8; by sequence model)
- Phaseolus vulgaris (Kidney bean) (French bean): ndhC, NAD(P)H-quinone oxidoreductase subunit 3, chloroplastic (A4GG92; by sequence model); ndhK, NAD(P)H-quinone oxidoreductase subunit K, chloroplastic (A4GG93; by sequence model); ndhJ, NAD(P)H-quinone oxidoreductase subunit J, chloroplastic (A4GG94; by sequence model); ndhF, NAD(P)H-quinone oxidoreductase subunit 5, chloroplastic (A4GGE3); ndhD, NAD(P)H-quinone oxidoreductase chain 4, chloroplastic (A4GGE6; by sequence model); ndhE, NAD(P)H-quinone oxidoreductase subunit 4L, chloroplastic (A4GGE8; by sequence model); ndhG, NAD(P)H-quinone oxidoreductase subunit 6, chloroplastic (A4GGE9); ndhI, NAD(P)H-quinone oxidoreductase subunit I, chloroplastic (A4GGF0; by sequence model); ndhA, NAD(P)H-quinone oxidoreductase subunit 1, chloroplastic (A4GGF1; by sequence model); ndhH, NAD(P)H-quinone oxidoreductase subunit H, chloroplastic (A4GGF2; by sequence model); ndhB1, NAD(P)H-quinone oxidoreductase subunit 2 A, chloroplastic (P0CD28; by sequence model); ndhB2, NAD(P)H-quinone oxidoreductase subunit 2 B, chloroplastic (P0CD29; by sequence model)
- Philactis zinnioides: ndhI, NAD(P)H-quinone oxidoreductase subunit I, chloroplastic (Q8HVM7; by sequence model)
- Phoenix dactylifera (Date palm): ndhI, NAD(P)H-quinone oxidoreductase subunit I, chloroplastic (Q85Y15)
- Phormium tenax (New Zealand flax): ndhB, NAD(P)H-quinone oxidoreductase subunit 2, chloroplastic (Q67IE2; by sequence model)
- Physcomitrium patens (Spreading-leaved earth moss) (Physcomitrella patens): ndhM, NAD(P)H-quinone oxidoreductase subunit M, chloroplastic (A9THA7; curator inference); ndhH, NAD(P)H-quinone oxidoreductase subunit H, chloroplastic (Q6YXP7; by sequence model); ndhA, NAD(P)H-quinone oxidoreductase subunit 1, chloroplastic (Q6YXP8; by sequence model); ndhI, NAD(P)H-quinone oxidoreductase subunit I, chloroplastic (Q6YXP9; by sequence model); ndhG, NAD(P)H-quinone oxidoreductase subunit 6, chloroplastic (Q6YXQ0); ndhE, NAD(P)H-quinone oxidoreductase subunit 4L, chloroplastic (Q6YXQ1; by sequence model); ndhD, NAD(P)H-quinone oxidoreductase chain 4, chloroplastic (Q6YXQ3; by sequence model); ndhF, NAD(P)H-quinone oxidoreductase subunit 5, chloroplastic (Q6YXQ6); ndhJ, NAD(P)H-quinone oxidoreductase subunit J, chloroplastic (Q6YXQ8; by sequence model); ndhK, NAD(P)H-quinone oxidoreductase subunit K, chloroplastic (Q6YXQ9; by sequence model); ndhC, NAD(P)H-quinone oxidoreductase subunit 3, chloroplastic (Q6YXR0; by sequence model); ndhB, NAD(P)H-quinone oxidoreductase subunit 2, chloroplastic (Q6YXR9; by sequence model)
- Picosynechococcus sp. (strain ATCC 27264 / PCC 7002 / PR-6) (Agmenellum quadruplicatum): ndhD1, NAD(P)H-quinone oxidoreductase chain 4 1 (B1XHP2; by sequence model); ndhO, NAD(P)H-quinone oxidoreductase subunit O (B1XI93; by sequence model); ndhD3, NAD(P)H-quinone oxidoreductase chain 4 3 (B1XJL9; by sequence model); ndhN, NAD(P)H-quinone oxidoreductase subunit N (B1XK97; by sequence model); ndhK, NAD(P)H-quinone oxidoreductase subunit K (B1XMK4; by sequence model); ndhM, NAD(P)H-quinone oxidoreductase subunit M (B1XPU8; by sequence model); ndhF, NAD(P)H-quinone oxidoreductase chain 5 (P31971); ndhL, NAD(P)H-quinone oxidoreductase subunit L (Q8KX34; by sequence model); ndhH, NAD(P)H-quinone oxidoreductase subunit H (Q8KX37; by sequence model); ndhJ, NAD(P)H-quinone oxidoreductase subunit J (Q8KX38; by sequence model); ndhC, NAD(P)H-quinone oxidoreductase subunit 3 (Q8KX40; by sequence model); ndhD2, NAD(P)H-quinone oxidoreductase chain 4 2 (Q8KX53; by sequence model); ndhB, NAD(P)H-quinone oxidoreductase subunit 2 (Q8KX56; by sequence model); ndhI, NAD(P)H-quinone oxidoreductase subunit I (Q8KX59); ndhA, NAD(P)H-quinone oxidoreductase subunit 1 (Q8KX60; by sequence model)
- Picradeniopsis absinthifolia (Hairyseed bahia) (Bahia absinthifolia): ndhI, NAD(P)H-quinone oxidoreductase subunit I, chloroplastic (Q8HVV4; by sequence model)
- Piper cenocladum (Ant piper): ndhB1, NAD(P)H-quinone oxidoreductase subunit 2 A, chloroplastic (P0CD30; by sequence model); ndhB2, NAD(P)H-quinone oxidoreductase subunit 2 B, chloroplastic (P0CD31; by sequence model); ndhF, NAD(P)H-quinone oxidoreductase subunit 5, chloroplastic (Q06GK2); ndhE, NAD(P)H-quinone oxidoreductase subunit 4L, chloroplastic (Q06GK7; by sequence model); ndhG, NAD(P)H-quinone oxidoreductase subunit 6, chloroplastic (Q06GK8); ndhI, NAD(P)H-quinone oxidoreductase subunit I, chloroplastic (Q06GK9; by sequence model); ndhA, NAD(P)H-quinone oxidoreductase subunit 1, chloroplastic (Q06GL0; by sequence model); ndhH, NAD(P)H-quinone oxidoreductase subunit H, chloroplastic (Q06GL1; by sequence model); ndhC, NAD(P)H-quinone oxidoreductase subunit 3, chloroplastic (Q06GQ5; by sequence model); ndhK, NAD(P)H-quinone oxidoreductase subunit K, chloroplastic (Q06GQ6; by sequence model); ndhJ, NAD(P)H-quinone oxidoreductase subunit J, chloroplastic (Q06GQ7; by sequence model)
- Platanus occidentalis (Sycamore) (American plane tree): ndhB1, NAD(P)H-quinone oxidoreductase subunit 2 A, chloroplastic (P0CD32; by sequence model); ndhB2, NAD(P)H-quinone oxidoreductase subunit 2 B, chloroplastic (P0CD33; by sequence model); ndhH, NAD(P)H-quinone oxidoreductase subunit H, chloroplastic (Q09FZ0; by sequence model); ndhA, NAD(P)H-quinone oxidoreductase subunit 1, chloroplastic (Q09FZ1; by sequence model); ndhI, NAD(P)H-quinone oxidoreductase subunit I, chloroplastic (Q09FZ2; by sequence model); ndhG, NAD(P)H-quinone oxidoreductase subunit 6, chloroplastic (Q09FZ3); ndhE, NAD(P)H-quinone oxidoreductase subunit 4L, chloroplastic (Q09FZ4; by sequence model); ndhD, NAD(P)H-quinone oxidoreductase chain 4, chloroplastic (Q09FZ6; by sequence model); ndhF, NAD(P)H-quinone oxidoreductase subunit 5, chloroplastic (Q09FZ9); ndhC, NAD(P)H-quinone oxidoreductase subunit 3, chloroplastic (Q09G41; by sequence model); ndhK, NAD(P)H-quinone oxidoreductase subunit K, chloroplastic (Q09G42; by sequence model); ndhJ, NAD(P)H-quinone oxidoreductase subunit J, chloroplastic (Q09G43; by sequence model)
- Poa pratensis (Kentucky bluegrass) (Phalaris japonica): ndhF, NAD(P)H-quinone oxidoreductase subunit 5, chloroplastic (Q32880)
- Podachaenium eminens (Giant tree daisy): ndhI, NAD(P)H-quinone oxidoreductase subunit I, chloroplastic (Q8HVM6; by sequence model)
- Polymnia canadensis (White-flowered leaf-cup): ndhI, NAD(P)H-quinone oxidoreductase subunit I, chloroplastic (Q8HVM5; by sequence model)
- Populus alba (White poplar): ndhH, NAD(P)H-quinone oxidoreductase subunit H, chloroplastic (Q14FA2; by sequence model); ndhA, NAD(P)H-quinone oxidoreductase subunit 1, chloroplastic (Q14FA3; by sequence model); ndhI, NAD(P)H-quinone oxidoreductase subunit I, chloroplastic (Q14FA4; by sequence model); ndhG, NAD(P)H-quinone oxidoreductase subunit 6, chloroplastic (Q14FA5); ndhE, NAD(P)H-quinone oxidoreductase subunit 4L, chloroplastic (Q14FA6; by sequence model); ndhD, NAD(P)H-quinone oxidoreductase chain 4, chloroplastic (Q14FA8; by sequence model); ndhF, NAD(P)H-quinone oxidoreductase subunit 5, chloroplastic (Q14FB0); ndhC, NAD(P)H-quinone oxidoreductase subunit 3, chloroplastic (Q14FF2; by sequence model); ndhK, NAD(P)H-quinone oxidoreductase subunit K, chloroplastic (Q14FF3; by sequence model); ndhJ, NAD(P)H-quinone oxidoreductase subunit J, chloroplastic (Q14FF4; by sequence model)
- Populus jackii (Balm of Gilead) (Populus deltoides x Populus balsamifera): ndhM, NAD(P)H-quinone oxidoreductase subunit M, chloroplastic (A9PJQ8; curator inference)
- Populus trichocarpa (Western balsam poplar) (Populus balsamifera subsp. trichocarpa): ndhJ, NAD(P)H-quinone oxidoreductase subunit J, chloroplastic (A4GYR3; by sequence model); ndhK, NAD(P)H-quinone oxidoreductase subunit K, chloroplastic (A4GYR4; by sequence model); ndhC, NAD(P)H-quinone oxidoreductase subunit 3, chloroplastic (A4GYR5; by sequence model); ndhF, NAD(P)H-quinone oxidoreductase subunit 5, chloroplastic (A4GYW4); ndhD, NAD(P)H-quinone oxidoreductase chain 4, chloroplastic (A4GYW6; by sequence model); ndhE, NAD(P)H-quinone oxidoreductase subunit 4L, chloroplastic (A4GYW8; by sequence model); ndhG, NAD(P)H-quinone oxidoreductase subunit 6, chloroplastic (A4GYW9); ndhI, NAD(P)H-quinone oxidoreductase subunit I, chloroplastic (A4GYX0; by sequence model); ndhA, NAD(P)H-quinone oxidoreductase subunit 1, chloroplastic (A4GYX1; by sequence model); ndhH, NAD(P)H-quinone oxidoreductase subunit H, chloroplastic (A4GYX2; by sequence model); ndhB1, NAD(P)H-quinone oxidoreductase subunit 2 A, chloroplastic (P0CD34; by sequence model); ndhB2, NAD(P)H-quinone oxidoreductase subunit 2 B, chloroplastic (P0CD35; by sequence model)
- Prochlorococcus marinus (strain AS9601): ndhO, NAD(P)H-quinone oxidoreductase subunit O (A2BNR6; by sequence model); ndhM, NAD(P)H-quinone oxidoreductase subunit M (A2BNT9; by sequence model); ndhD, NAD(P)H-quinone oxidoreductase chain 4 (A2BNU4; by sequence model); ndhI, NAD(P)H-quinone oxidoreductase subunit I (A2BNV4; by sequence model); ndhA, NAD(P)H-quinone oxidoreductase subunit 1 (A2BNV5; by sequence model); ndhH, NAD(P)H-quinone oxidoreductase subunit H (A2BNW7; by sequence model); ndhJ, NAD(P)H-quinone oxidoreductase subunit J (A2BP92; by sequence model); ndhK, NAD(P)H-quinone oxidoreductase subunit K (A2BP93; by sequence model); ndhC, NAD(P)H-quinone oxidoreductase subunit 3 (A2BP94; by sequence model); ndhB, NAD(P)H-quinone oxidoreductase subunit 2 (A2BPR7; by sequence model); ndhL, NAD(P)H-quinone oxidoreductase subunit L (A2BQ51; by sequence model); ndhN, NAD(P)H-quinone oxidoreductase subunit N (A2BTD8; by sequence model)
- Prochlorococcus marinus (strain MIT 9211): ndhN, NAD(P)H-quinone oxidoreductase subunit N (A9BCP8; by sequence model); ndhO, NAD(P)H-quinone oxidoreductase subunit O (A9BCX9; by sequence model); ndhM, NAD(P)H-quinone oxidoreductase subunit M (A9BD03; by sequence model); ndhD, NAD(P)H-quinone oxidoreductase chain 4 (A9BD08; by sequence model); ndhI, NAD(P)H-quinone oxidoreductase subunit I (A9BD19; by sequence model); ndhH, NAD(P)H-quinone oxidoreductase subunit H (A9BD33; by sequence model); ndhJ, NAD(P)H-quinone oxidoreductase subunit J (A9BDT9; by sequence model); ndhK, NAD(P)H-quinone oxidoreductase subunit K (A9BDU0; by sequence model); ndhC, NAD(P)H-quinone oxidoreductase subunit 3 (A9BDU1; by sequence model); ndhL, NAD(P)H-quinone oxidoreductase subunit L (P0C8E5)
- Prochlorococcus marinus (strain MIT 9215): ndhO, NAD(P)H-quinone oxidoreductase subunit O (A8G2C7; by sequence model); ndhM, NAD(P)H-quinone oxidoreductase subunit M (A8G2F0; by sequence model); ndhD, NAD(P)H-quinone oxidoreductase chain 4 (A8G2F5; by sequence model); ndhI, NAD(P)H-quinone oxidoreductase subunit I (A8G2G5; by sequence model); ndhA, NAD(P)H-quinone oxidoreductase subunit 1 (A8G2G6; by sequence model); ndhH, NAD(P)H-quinone oxidoreductase subunit H (A8G2H8; by sequence model); ndhJ, NAD(P)H-quinone oxidoreductase subunit J (A8G2V3; by sequence model); ndhK, NAD(P)H-quinone oxidoreductase subunit K (A8G2V4; by sequence model); ndhC, NAD(P)H-quinone oxidoreductase subunit 3 (A8G2V5; by sequence model); ndhB, NAD(P)H-quinone oxidoreductase subunit 2 (A8G3E9; by sequence model); ndhN, NAD(P)H-quinone oxidoreductase subunit N (A8G763; by sequence model); ndhL, NAD(P)H-quinone oxidoreductase subunit L (P0C8E6)
- Prochlorococcus marinus (strain MIT 9301): ndhO, NAD(P)H-quinone oxidoreductase subunit O (A3PAI6; by sequence model); ndhM, NAD(P)H-quinone oxidoreductase subunit M (A3PAL2; by sequence model); ndhD, NAD(P)H-quinone oxidoreductase chain 4 (A3PAL7; by sequence model); ndhI, NAD(P)H-quinone oxidoreductase subunit I (A3PAM7; by sequence model); ndhA, NAD(P)H-quinone oxidoreductase subunit 1 (A3PAM8; by sequence model); ndhH, NAD(P)H-quinone oxidoreductase subunit H (A3PAP0; by sequence model); ndhK, NAD(P)H-quinone oxidoreductase subunit K (A3PB15; by sequence model); ndhC, NAD(P)H-quinone oxidoreductase subunit 3 (A3PB16; by sequence model); ndhB, NAD(P)H-quinone oxidoreductase subunit 2 (A3PBF7; by sequence model); ndhL, NAD(P)H-quinone oxidoreductase subunit L (A3PBU4; by sequence model); ndhN, NAD(P)H-quinone oxidoreductase subunit N (A3PF48; by sequence model)
- Prochlorococcus marinus (strain MIT 9303): ndhB, NAD(P)H-quinone oxidoreductase subunit 2 (A2C7C1; by sequence model); ndhL, NAD(P)H-quinone oxidoreductase subunit L (A2CAP6; by sequence model); ndhN, NAD(P)H-quinone oxidoreductase subunit N (A2CC26; by sequence model); ndhJ, NAD(P)H-quinone oxidoreductase subunit J (A2CCP5; by sequence model); ndhK, NAD(P)H-quinone oxidoreductase subunit K (A2CCP6; by sequence model); ndhC, NAD(P)H-quinone oxidoreductase subunit 3 (A2CCP7; by sequence model); ndhO, NAD(P)H-quinone oxidoreductase subunit O (A2CCZ8; by sequence model); ndhM, NAD(P)H-quinone oxidoreductase subunit M (A2CD36; by sequence model); ndhD, NAD(P)H-quinone oxidoreductase chain 4 (A2CD41; by sequence model); ndhI, NAD(P)H-quinone oxidoreductase subunit I (A2CD59; by sequence model); ndhA, NAD(P)H-quinone oxidoreductase subunit 1 (A2CD61; by sequence model); ndhH, NAD(P)H-quinone oxidoreductase subunit H (A2CD94; by sequence model)
- Prochlorococcus marinus (strain MIT 9312): ndhN, NAD(P)H-quinone oxidoreductase subunit N (Q318I3; by sequence model); ndhL, NAD(P)H-quinone oxidoreductase subunit L (Q31BW4; by sequence model); ndhB, NAD(P)H-quinone oxidoreductase subunit 2 (Q31CA0; by sequence model); ndhC, NAD(P)H-quinone oxidoreductase subunit 3 (Q31CN8; by sequence model); ndhK, NAD(P)H-quinone oxidoreductase subunit K (Q31CN9; by sequence model); ndhH, NAD(P)H-quinone oxidoreductase subunit H (Q31D09; by sequence model); ndhA, NAD(P)H-quinone oxidoreductase subunit 1 (Q31D21; by sequence model); ndhI, NAD(P)H-quinone oxidoreductase subunit I (Q31D22; by sequence model); ndhD, NAD(P)H-quinone oxidoreductase chain 4 (Q31D31; by sequence model); ndhM, NAD(P)H-quinone oxidoreductase subunit M (Q31D36; by sequence model); ndhO, NAD(P)H-quinone oxidoreductase subunit O (Q31D59; by sequence model)
- Prochlorococcus marinus (strain MIT 9313): ndhH, NAD(P)H-quinone oxidoreductase subunit H (Q7TUL1; by sequence model); ndhI, NAD(P)H-quinone oxidoreductase subunit I (Q7TUL5; by sequence model); ndhC, NAD(P)H-quinone oxidoreductase subunit 3 (Q7TUM3; by sequence model); ndhA, NAD(P)H-quinone oxidoreductase subunit 1 (Q7V4D7; by sequence model); ndhD, NAD(P)H-quinone oxidoreductase chain 4 (Q7V4E4; by sequence model); ndhM, NAD(P)H-quinone oxidoreductase subunit M (Q7V4E7; by sequence model); ndhO, NAD(P)H-quinone oxidoreductase subunit O (Q7V4H6; by sequence model); ndhK, NAD(P)H-quinone oxidoreductase subunit K (Q7V4Q5; by sequence model); ndhJ, NAD(P)H-quinone oxidoreductase subunit J (Q7V4Q6; by sequence model); ndhN, NAD(P)H-quinone oxidoreductase subunit N (Q7V543; by sequence model); ndhB, NAD(P)H-quinone oxidoreductase subunit 2 (Q7V626; by sequence model); ndhL, NAD(P)H-quinone oxidoreductase subunit L (Q7V897; by sequence model)
- Prochlorococcus marinus (strain MIT 9515): ndhO, NAD(P)H-quinone oxidoreductase subunit O (A2BU83; by sequence model); ndhM, NAD(P)H-quinone oxidoreductase subunit M (A2BUC1; by sequence model); ndhD, NAD(P)H-quinone oxidoreductase chain 4 (A2BUC6; by sequence model); ndhI, NAD(P)H-quinone oxidoreductase subunit I (A2BUD6; by sequence model); ndhA, NAD(P)H-quinone oxidoreductase subunit 1 (A2BUD7; by sequence model); ndhH, NAD(P)H-quinone oxidoreductase subunit H (A2BUE9; by sequence model); ndhJ, NAD(P)H-quinone oxidoreductase subunit J (A2BUS3; by sequence model); ndhK, NAD(P)H-quinone oxidoreductase subunit K (A2BUS4; by sequence model); ndhC, NAD(P)H-quinone oxidoreductase subunit 3 (A2BUS5; by sequence model); ndhB, NAD(P)H-quinone oxidoreductase subunit 2 (A2BV95; by sequence model); ndhL, NAD(P)H-quinone oxidoreductase subunit L (A2BVN3; by sequence model); ndhN, NAD(P)H-quinone oxidoreductase subunit N (A2BYT7; by sequence model)
- Prochlorococcus marinus (strain NATL1A): ndhO, NAD(P)H-quinone oxidoreductase subunit O (A2BZU7; by sequence model); ndhM, NAD(P)H-quinone oxidoreductase subunit M (A2BZX1; by sequence model); ndhD, NAD(P)H-quinone oxidoreductase chain 4 (A2BZX6; by sequence model); ndhI, NAD(P)H-quinone oxidoreductase subunit I (A2BZY6; by sequence model); ndhA, NAD(P)H-quinone oxidoreductase subunit 1 (A2BZY7; by sequence model); ndhH, NAD(P)H-quinone oxidoreductase subunit H (A2C001; by sequence model); ndhJ, NAD(P)H-quinone oxidoreductase subunit J (A2C0C6; by sequence model); ndhK, NAD(P)H-quinone oxidoreductase subunit K (A2C0C7; by sequence model); ndhC, NAD(P)H-quinone oxidoreductase subunit 3 (A2C0C8; by sequence model); ndhL, NAD(P)H-quinone oxidoreductase subunit L (A2C127; by sequence model); ndhN, NAD(P)H-quinone oxidoreductase subunit N (A2C500; by sequence model)
- Prochlorococcus marinus (strain NATL2A): ndhB, NAD(P)H-quinone oxidoreductase subunit 2 (Q46GY3; by sequence model); ndhJ, NAD(P)H-quinone oxidoreductase subunit J (Q46H82; by sequence model); ndhH, NAD(P)H-quinone oxidoreductase subunit H (Q46HK0; by sequence model); ndhA, NAD(P)H-quinone oxidoreductase subunit 1 (Q46HL3; by sequence model); ndhI, NAD(P)H-quinone oxidoreductase subunit I (Q46HL4; by sequence model); ndhD, NAD(P)H-quinone oxidoreductase chain 4 (Q46HM4; by sequence model); ndhM, NAD(P)H-quinone oxidoreductase subunit M (Q46HM9; by sequence model); ndhO, NAD(P)H-quinone oxidoreductase subunit O (Q46HQ2; by sequence model); ndhN, NAD(P)H-quinone oxidoreductase subunit N (Q46IQ8; by sequence model); ndhL, NAD(P)H-quinone oxidoreductase subunit L (Q46LY0; by sequence model); ndhC, NAD(P)H-quinone oxidoreductase subunit 3 (Q46M04; by sequence model); ndhK, NAD(P)H-quinone oxidoreductase subunit K (Q46M05; by sequence model)
- Prochlorococcus marinus (strain SARG / CCMP1375 / SS120): ndhN, NAD(P)H-quinone oxidoreductase subunit N (Q7V9W1; by sequence model); ndhL, NAD(P)H-quinone oxidoreductase subunit L (Q7VD17; by sequence model); ndhB, NAD(P)H-quinone oxidoreductase subunit 2 (Q7VDE7; by sequence model); ndhC, NAD(P)H-quinone oxidoreductase subunit 3 (Q7VDP3; by sequence model); ndhK, NAD(P)H-quinone oxidoreductase subunit K (Q7VDP4; by sequence model); ndhH, NAD(P)H-quinone oxidoreductase subunit H (Q7VE17; by sequence model); ndhA, NAD(P)H-quinone oxidoreductase subunit 1 (Q7VE30; by sequence model); ndhI, NAD(P)H-quinone oxidoreductase subunit I (Q7VE31; by sequence model); ndhD, NAD(P)H-quinone oxidoreductase chain 4 (Q7VE41; by sequence model); ndhM, NAD(P)H-quinone oxidoreductase subunit M (Q7VE46; by sequence model); ndhO, NAD(P)H-quinone oxidoreductase subunit O (Q7VE72; by sequence model)
- Prochlorococcus marinus subsp. pastoris (strain CCMP1986 / NIES-2087 / MED4): ndhC, NAD(P)H-quinone oxidoreductase subunit 3 (Q7TUF8; by sequence model); ndhI, NAD(P)H-quinone oxidoreductase subunit I (Q7TUH1; by sequence model); ndhN, NAD(P)H-quinone oxidoreductase subunit N (Q7UZU6; by sequence model); ndhL, NAD(P)H-quinone oxidoreductase subunit L (Q7V2B1; by sequence model); ndhB, NAD(P)H-quinone oxidoreductase subunit 2 (Q7V2N8; by sequence model); ndhK, NAD(P)H-quinone oxidoreductase subunit K (Q7V303; by sequence model); ndhJ, NAD(P)H-quinone oxidoreductase subunit J (Q7V304; by sequence model); ndhH, NAD(P)H-quinone oxidoreductase subunit H (Q7V3B0; by sequence model); ndhA, NAD(P)H-quinone oxidoreductase subunit 1 (Q7V3C1; by sequence model); ndhD, NAD(P)H-quinone oxidoreductase chain 4 (Q7V3C8; by sequence model); ndhM, NAD(P)H-quinone oxidoreductase subunit M (Q7V3D1; by sequence model); ndhO, NAD(P)H-quinone oxidoreductase subunit O (Q7V3F4; by sequence model)
- Psathyrotes annua (Annual psathyrotes) (Bulbostylis annua): ndhI, NAD(P)H-quinone oxidoreductase subunit I, chloroplastic (Q8HVM4; by sequence model)
- Pseudoclappia arenaria (False clapdaisy): ndhI, NAD(P)H-quinone oxidoreductase subunit I, chloroplastic (Q8HVM3; by sequence model)
- Pseudotsuga menziesii (Douglas-fir) (Abies menziesii): NAD(P)H-quinone oxidoreductase subunit 5, chloroplastic (P85928; curator inference)
- Psilostrophe gnaphalodes (Dudweed): ndhI, NAD(P)H-quinone oxidoreductase subunit I, chloroplastic (Q8HVM2; by sequence model)
- Psilotum nudum (Whisk fern) (Lycopodium nudum): ndhB1, NAD(P)H-quinone oxidoreductase subunit 2 A, chloroplastic (P0CD36; by sequence model); ndhB2, NAD(P)H-quinone oxidoreductase subunit 2 B, chloroplastic (P0CD37; by sequence model); ndhF, NAD(P)H-quinone oxidoreductase subunit 5, chloroplastic (Q8W8H5); ndhH, NAD(P)H-quinone oxidoreductase subunit H, chloroplastic (Q8WHX3; by sequence model); ndhA, NAD(P)H-quinone oxidoreductase subunit 1, chloroplastic (Q8WHX4; by sequence model); ndhI, NAD(P)H-quinone oxidoreductase subunit I, chloroplastic (Q8WHX5; by sequence model); ndhG, NAD(P)H-quinone oxidoreductase subunit 6, chloroplastic (Q8WHX6); ndhE, NAD(P)H-quinone oxidoreductase subunit 4L, chloroplastic (Q8WHX7; by sequence model); ndhD, NAD(P)H-quinone oxidoreductase chain 4, chloroplastic (Q8WHX8; by sequence model); ndhC, NAD(P)H-quinone oxidoreductase subunit 3, chloroplastic (Q8WI13; by sequence model); ndhK, NAD(P)H-quinone oxidoreductase subunit K, chloroplastic (Q8WI14; by sequence model); ndhJ, NAD(P)H-quinone oxidoreductase subunit J, chloroplastic (Q8WI15; by sequence model)
- Raillardella argentea (Silky raillardella): ndhI, NAD(P)H-quinone oxidoreductase subunit I, chloroplastic (Q8HVM1; by sequence model)
- Ranunculus macranthus (Large buttercup): ndhJ, NAD(P)H-quinone oxidoreductase subunit J, chloroplastic (A1XGP1; by sequence model); ndhK, NAD(P)H-quinone oxidoreductase subunit K, chloroplastic (A1XGP2; by sequence model); ndhC, NAD(P)H-quinone oxidoreductase subunit 3, chloroplastic (A1XGP3; by sequence model); ndhH, NAD(P)H-quinone oxidoreductase subunit H, chloroplastic (A1XGT5; by sequence model); ndhA, NAD(P)H-quinone oxidoreductase subunit 1, chloroplastic (A1XGT6; by sequence model); ndhI, NAD(P)H-quinone oxidoreductase subunit I, chloroplastic (A1XGT7; by sequence model); ndhG, NAD(P)H-quinone oxidoreductase subunit 6, chloroplastic (A1XGT8); ndhE, NAD(P)H-quinone oxidoreductase subunit 4L, chloroplastic (A1XGT9; by sequence model); ndhD, NAD(P)H-quinone oxidoreductase chain 4, chloroplastic (A1XGU1; by sequence model); ndhF, NAD(P)H-quinone oxidoreductase subunit 5, chloroplastic (A1XGU4); ndhB1, NAD(P)H-quinone oxidoreductase subunit 2 A, chloroplastic (P0CD38; by sequence model); ndhB2, NAD(P)H-quinone oxidoreductase subunit 2 B, chloroplastic (P0CD39; by sequence model)
- Ratibida columnifera (Mexican hat) (Ratibida columnaris): ndhI, NAD(P)H-quinone oxidoreductase subunit I, chloroplastic (Q8HVM0; by sequence model)
- Rensonia salvadorica: ndhI, NAD(P)H-quinone oxidoreductase subunit I, chloroplastic (Q8HVL8; by sequence model)
- Riencourtia oblongifolia: ndhI, NAD(P)H-quinone oxidoreductase subunit I, chloroplastic (Q8HVL9; by sequence model)
- Rippkaea orientalis (strain PCC 8801 / RF-1) (Cyanothece sp. (strain PCC 8801)): ndhO, NAD(P)H-quinone oxidoreductase subunit O (B7JVP1; by sequence model); ndhN, NAD(P)H-quinone oxidoreductase subunit N (B7JYJ3; by sequence model); ndhM, NAD(P)H-quinone oxidoreductase subunit M (B7JZ00; by sequence model); ndhA, NAD(P)H-quinone oxidoreductase subunit 1 (B7K0U5; by sequence model); ndhI, NAD(P)H-quinone oxidoreductase subunit I (B7K0U6; by sequence model); ndhK, NAD(P)H-quinone oxidoreductase subunit K (B7K0X4; by sequence model); ndhB, NAD(P)H-quinone oxidoreductase subunit 2 (B7K1G4; by sequence model)
- Rojasianthe superba (White tree sunflower): ndhI, NAD(P)H-quinone oxidoreductase subunit I, chloroplastic (Q8HVL7; by sequence model)
- Rudbeckia hirta (Black-eyed Susan): ndhI, NAD(P)H-quinone oxidoreductase subunit I, chloroplastic (Q8HVL6; by sequence model)
- Rumfordia penninervis (Mexican daisy): ndhI, NAD(P)H-quinone oxidoreductase subunit I, chloroplastic (Q8HVL5; by sequence model)
- Saccharum hybrid (Sugarcane): ndhB1, NAD(P)H-quinone oxidoreductase subunit 2 A, chloroplastic (P0CD40; by sequence model); ndhB2, NAD(P)H-quinone oxidoreductase subunit 2 B, chloroplastic (P0CD41; by sequence model); ndhC, NAD(P)H-quinone oxidoreductase subunit 3, chloroplastic (Q6L394; by sequence model); ndhK, NAD(P)H-quinone oxidoreductase subunit K, chloroplastic (Q6L395; by sequence model); ndhJ, NAD(P)H-quinone oxidoreductase subunit J, chloroplastic (Q6L396; by sequence model); ndhH, NAD(P)H-quinone oxidoreductase subunit H, chloroplastic (Q6L3D4; by sequence model); ndhA, NAD(P)H-quinone oxidoreductase subunit 1, chloroplastic (Q6L3D5; by sequence model); ndhI, NAD(P)H-quinone oxidoreductase subunit I, chloroplastic (Q6L3D6; by sequence model); ndhG, NAD(P)H-quinone oxidoreductase subunit 6, chloroplastic (Q6L3D7); ndhE, NAD(P)H-quinone oxidoreductase subunit 4L, chloroplastic (Q6L3D8; by sequence model); ndhD, NAD(P)H-quinone oxidoreductase chain 4, chloroplastic (Q6L3E0; by sequence model); ndhF, NAD(P)H-quinone oxidoreductase subunit 5, chloroplastic (Q6L3E3)

These participants make up RHEA:42608: a plastoquinone + NADH + (n+1) H(+)(in) = a plastoquinol + NAD(+) + n H(+)(out) (part 4 of 5)
